Category: Nucleoporin NSP1/NUP62
Organism: Homo sapiens
Source: UniProt family, family

Members (2):
1. NUP62, NUP62CL